Fgf10: innate immunity interactions
Curated in InnateDB. Organism: Mus musculus.

Rela physically associates with Fgf10 promoter (physical association; Fgf10 DNA). chromatin immunoprecipitation assay, mesenchymal cell, lung, PMID 20861353
Rela physically associates with Fgf10 promoter (physical association; Fgf10 DNA). chromatin immunoprecipitation assay, mesenchymal cell, lung, PMID 23558680
Sfpi1 physically associates with Fgf10 promoter (physical association; Fgf10 DNA). chromatin immunoprecipitation assay, mesenchymal cell, lung, PMID 20861353
Sp1 physically associates with Fgf10 promoter (physical association; Fgf10 DNA). chromatin immunoprecipitation assay, mesenchymal cell, lung, PMID 23558680
Sp3 physically associates with Fgf10 promoter (physical association; Fgf10 DNA). chromatin immunoprecipitation assay, mesenchymal cell, lung, PMID 23558680